4-hydroxy-2-nonenal
Cavia porcellus, Comparative Toxicogenomics Database, MeSH C027576

Interactions in context:
- GSTA1 protein affects the metabolism of 4-hydroxy-2-nonenal analog (PMID 11256969)
- GSTM1 protein affects the metabolism of 4-hydroxy-2-nonenal analog (PMID 11256969)
- [GSTM1 protein binds to GSTM2 protein] which affects the metabolism of 4-hydroxy-2-nonenal analog (PMID 11256969)
- [GSTM1 protein binds to GSTM3 protein] which affects the metabolism of 4-hydroxy-2-nonenal analog (PMID 11256969)
